Reaction: a 3-oxo-C85-cis-methoxy-mycolate-[pks13] (MNXM10089) + a reduced two electron carrier (MNXM36) = a C85-cis-methoxy-mycolate-[pks13] (MNXM10859) + Acceptor (MNXM8975)
Not balanced or not checked.
Compounds:
- a 3-oxo-C85-cis-methoxy-mycolate-[pks13] (MNXM10089; metacycM:3-oxo-C85-cis-methoxy-mycolate-pks13), C85H165O3*, charge 0, SMILES [*]C(=O)C(CCCCCCCCCCCCCCCCCCCCCCCCCC)C(=O)CCCCCCCCCCCCCCCC1CC1CCCCCCCCCCCCCCCCC(OC)C(C)CCCCCCCCCCCCCCCCCC
- a reduced two electron carrier (MNXM36; metacycM:Donor-H2), H4*, charge 0, SMILES [H][*]([H])([H])[H]
- a C85-cis-methoxy-mycolate-[pks13] (MNXM10859; metacycM:C85-cis-methoxy-mycolate-pks13), C85H167O3*, charge 0, SMILES [*]C(=O)C(CCCCCCCCCCCCCCCCCCCCCCCCCC)[C@H](O)CCCCCCCCCCCCCCCC1CC1CCCCCCCCCCCCCCCCC(OC)C(C)CCCCCCCCCCCCCCCCCC
- Acceptor (MNXM8975; keggC:C00028)

The same reaction in each source database:
- MetaCyc: a C85-cis-methoxy-mycolate-[pks13] + an oxidized electron carrier <= a 3-oxo-C85-cis-methoxy-mycolate-[pks13] + a reduced two electron carrier

Names: 3-oxo-C85-cis-methoxy-mycolate reductase
EC numbers: 1.1
Source identifiers: MetaCyc RXN1G-1527
MetaNetX MNXR123483
